SynGO synapse annotation of Ctsd
Organism: Rattus norvegicus
Type: Gene Ontology causal activity model
Rationale: Fig3B-D: CatD co-labels with GABAergic synaptic markers, vesicular GABA transporter (VGAT) or glutamic acid decarboxylase (GAD65/67), but not the glutamatergic presynaptic marker vesicular glutamate transporter type 1 (VGLUT1). Fig3H: Double-immunogold labelling of CatD (15-nm particles) with GAD65 (10-nm particles) and VGLUT1 shows CatD localization within the endosome-like large vesicle at GABAergic terminals (H1 and H2), but not in VGLUT1-labeled excitatory synaptic terminals (H3 and H4). White arrowheads pointed to typical SVs, and the black arrowhead points to large endosome-like structures. Fig3J: Quantitative analysis of CatD-positive vesicle sizes show that CatD-labeled vesicles are not conventional medium-size SVs but large ELVs. FigS3A-B: CatD colocalises with presynaptic marker synaptophysin in rat and human hippocampal slices. FigS5A-E: Western blot and immunofluorescence analysis using samples from CatD-deficient mice fail to detect CatD-positive protein bands and puncta indicating the specificity of the CatD antibody used.. Experimental description: Sprague Dawley rats were used for the immunogold EM and immunocytochemistry experiments. Human and mice brain slices were used for the immunohistochemistry experiments.

Annotated activities:
1. activity of Ctsd [cell-based assay, confocal microscopy, electron microscopy, immunodetection assay, super-resolution microscopy: PMID 31340140]
   occurs in: presynaptic endosome (part of GABA-ergic synapse (part of hippocampal formation)) [PMID 31340140]

Gene products: Ctsd